Reaction: Acetyl-CoA + 2-Aminophenol <-> Coenzyme A + N-Acetyl-2-aminophenol (SABIO-RK)

Escherichia coli: N-hydroxyarylamine O-acetyltransferase (EC 2.3.1.118).
  - 2-Aminophenol + Acetyl-CoA => N-Acetyl-2-aminophenol + Coenzyme A; rate law Ping Pong Bi Bi; recombinant; pH 7.4, 37 °C; Vmax 1.117e-05 mol s^-1 g^-1, Vmax/Km(2-Aminophenol) 0.005667 l g^-1 s^-1, concentration(2-Aminophenol) 0 to 0.002 M, Km(2-Aminophenol) 0.00194 M, concentration(Acetyl-CoA) 0.0005 M